Dual oxidase 2 (gene DUOX2, UniProt Q9NRD8, HMDBP03091, locus 15q15.3); also called Large NOX 2, Long NOX 2, NADH/NADPH thyroid oxidase p138-tox, NADPH oxidase/peroxidase DUOX2, NADPH thyroid oxidase 2, Thyroid oxidase 2, p138 thyroid oxidase

Organism: Homo sapiens
EC: 1.-.-.-, 1.11.1.-, 1.6.3.1
Location: Multi-pass membrane protein; Apical cell membrane
General function: Involved in calcium ion binding
Specific function: Generates hydrogen peroxide which is required for the activity of thyroid peroxidase/TPO and lactoperoxidase/LPO. Plays a role in thyroid hormones synthesis and lactoperoxidase-mediated antimicrobial defense at the surface of mucosa. May have its own peroxidase activity through its N-terminal peroxidase-like domain.
Domains: An_peroxidase (PF03098), FAD_binding_8 (PF08022), Ferric_reduct (PF01794), NAD_binding_6 (PF08030), efhand (PF00036)

Reactions
NAD(P)H+Oxygen = NAD(P)(+) + Hydrogen peroxide (experimental data)

Pathways
thyroid hormone biosynthesis; Thyroid hormone synthesis (SMP00716)

Associated metabolites
Calcium; FAD; NAD; NADPH; Hydrogen peroxide; Oxygen

Gene Ontology
Biological process: bone mineralization; fertilization; adenohypophysis morphogenesis; thyroid hormone generation; hormone biosynthetic process; inner ear development; cytokine-mediated signaling pathway; cuticle development; thyroid gland development; multicellular organism growth; response to cAMP; hydrogen peroxide catabolic process; response to virus
Cellular component: integral to membrane; apical plasma membrane
Component: intrinsic to membrane; integral to membrane; membrane part; cell part
Function: heme binding; antioxidant activity; peroxidase activity; adenyl nucleotide binding; cation binding; metal ion binding; binding; catalytic activity; ion binding; transition metal ion binding; nucleoside binding; purine nucleoside binding; oxidoreductase activity; fad or fadh2 binding; calcium ion binding; electron carrier activity; iron ion binding
Molecular function: NAD(P)H oxidase activity; peroxidase activity; heme binding; calcium ion binding
Process: response to oxidative stress; response to stress; response to stimulus; oxidation reduction; metabolic process

References
PMID 16572171, PMID 15561711, PMID 10806195, PMID 11514595, PMID 10601291, PMID 11822874, PMID 12110737, PMID 12824283, PMID 15210697, PMID 15591162, PMID 15972824, PMID 16134168, PMID 16322276